Possible Homo sapiens genes, matched automatically to the figure's text: HNRNPUL2, CRNDE, EZH2, DUSP5, CDKN1A, TCF7L2, ATAD2, E2F1, CTNNB1

Caption: The high expression level of CRNDE contributes to CRC by upregulating the signaling pathways such as Ras/MAPK, Wnt/β-catenin. In addition, CRNDE is able to competitively bind to its miRNA targets: miR-217, miR-181a-5p, miR-136, and miR-126-5p to inhibit their regulatory activities. Meanwhile, CRNDE can bind to EZH2 to suppress the expression of DUSP5 and CDKN1A. Lastly, the accumulated cytoplasmic hnRNPUL2 can increase the stability of CRNDE. Created with BioRender.com
Paper: CRNDE: A Pivotal Oncogenic Long Non-Coding RNA in
Cancers. Yi Zhen Hor, et al. Yale J Biol Med. 2023 Dec;96(4). PMC10751873, F2
Pathway figure: High expression level of CRNDE contributes to CRC by upregulating the
signaling pathways such as Ras/MAPK, Wnt/Beta-catenin
